# References for The TMEM242 Protein Complex Assembly Factor (TMEM242) Family (TC 8.A.181)

Carroll, J., J. He, S. Ding, I.M. Fearnley, and J.E. Walker. (2021). TMEM70 and TMEM242 help to assemble the rotor ring of human ATP synthase and interact with assembly factors for complex I. Proc. Natl. Acad. Sci. USA 118:.